2-S-glutathionylcaffeic acid
Rattus norvegicus, Comparative Toxicogenomics Database, MeSH C082398

2-S-glutathionylcaffeic acid results in decreased activity of protein:
- Gsta2, Gsta3, Gstm1, Gstm2, Gstp1 (PMID 8340025)
